Pathway figure: Liver infected with HBV/HCV influences the normal function of the pancreas through three interrelated pathways
Paper: Advance in molecular mechanisms underlying diabetes related to viral hepatitis infection. Chuyan Wang, et al. Front Cell Infect Microbiol. 2025;15(NA). PMC12411505, F3
Possible Homo sapiens genes, matched automatically to the figure's text: STAT3, FOXO1, TNF, SIRT1

Caption: The liver infected with HBV/HCV influences the normal function of the pancreas through three interrelated pathways. After infection with the hepatitis virus, the inflammatory pathway, oxidative stress, and epigenetic modification will be activated. Inflammatory factors such as STAT3, IL-6, NF-κB, and others play a role in both the development of inflammation and oxidative stress. Oxidative stress and epigenetic modification are connected by SIRT1 and PGC-1α, and so on. FOXO1 and TNF-α affect the inflammatory pathway and epigenetic modification at the same time. Affected by the above factors, the related functions mediated by the pancreas may be influenced, and insulin resistance, glucose metabolic dysfunction, and β-cell apoptosis may occur
